LDHAL6B (Homo sapiens): relations recorded in Comparative Toxicogenomics Database
Pathway Commons computed the links between genes from records about chemicals. Many just mean that two genes share a chemical or a treatment in the cited papers.

LDHAL6B is affected by CGP 52608 [PMID 28238834]; S-(1,2-dichlorovinyl)-L-cysteine [PMID 35811015]; copper(II) sulfate [PMID 19549813]; lipopolysaccharide [PMID 35811015]; sunitinib [PMID 31533062].
LDHAL6B is in a complex with RORA.